Ortholog: splicing factor 3B subunit 2
KEGG ortholog K12829
Symbol: SF3B2, SAP145, CUS1

[Pathways]
- Spliceosome (map03040)

[Diseases]
- Craniofacial microsomia (H02673)

[Functional classification]
- KEGG Orthology (KO) > Brite Hierarchies > Protein families: genetic information processing > Spliceosome
- Spliceosome > Complex A > U2 snRNP components > U2 snRNP specific factors
- Spliceosome > Complex B > U2 snRNP components > U2 snRNP specific factors
- Spliceosome > Complex C > U2 snRNP components > U2 SnRNP specific factors

[Genes in model organisms]
- Homo sapiens (human): SF3B2
- Mus musculus (house mouse): Sf3b2
- Drosophila melanogaster (fruit fly): Sf3b2
- Caenorhabditis elegans (nematode): sftb-2
- Saccharomyces cerevisiae (budding yeast): CUS1
- Arabidopsis thaliana (thale cress): AT4G21660
- Rattus norvegicus (rat): Sf3b2
- Danio rerio (zebrafish): sf3b2
- Schizosaccharomyces pombe (fission yeast): sap145
- Oryza sativa japonica (Japanese rice): 4331222

[References]
- Wang Q et al. Interactions of the yeast SF3b splicing factor. Mol Cell Biol 25:10745-54 (2005) doi:10.1128/MCB.25.24.10745-10754.2005
